MNXR97795: DsbG:glutathione thiotransferase

Reaction: Periplasmic disulfide isomerase/thiol-disulphide oxidase (reduced) + glutathione disulfide = 2 glutathione + Periplasmic disulfide isomerase/thiol-disulphide oxidase (oxidized)
Not balanced or not checked.

The same reaction in each source database:
- BiGG DSBGGT (DsbG:glutathione thiotransferase): Periplasmic disulfide isomerase/thiol-disulphide oxidase (reduced) + Oxidized glutathione = Periplasmic disulfide isomerase/thiol-disulphide oxidase (oxidized) + 2 Reduced glutathione
- BiGG DSBGGT_1 (Protein disulfide-isomerase): Oxidized glutathione + Periplasmic disulfide isomerase/thiol-disulphide oxidase (reduced) = 2 Reduced glutathione + Periplasmic disulfide isomerase/thiol-disulphide oxidase (oxidized)
- ModelSEED rxn08370 (DsbG:glutathione thiotransferase; DSBGGT): 2 GSH + periplasmic disulfide isomerase/thiol-disulphide oxidase (oxidized) = 2 H+ + Oxidized glutathione + periplasmic disulfide isomerase/thiol-disulphide oxidase (reduced)
